Organism: Mus musculus
Source: CORUM 5.0

Subunits:
1. Actn2
2. Akap9
3. Appl1
4. Arc
5. Camk2a
6. Camk2b
7. Cdh2
8. Cltc
9. Ctnnb1
10. Cttn
11. Dlg2
12. Dlg3
13. Dlg4
14. Dlgap1
15. Dusp4
16. Fus
17. Grik2
18. Grik3
19. Grin1
20. Grin2a
21. Grin2b
22. Grm1
23. Homer1
24. Hras
25. Hspa8
26. Ina
27. Klc2
28. L1cam
29. Map2
30. Map2k1
31. Map2k2
32. Mapk1
33. Mapk3
34. Nf1
35. Nsf
36. Pik3ca
37. Pla2g4a
38. Ppp2r1a
39. Ppp3ca
40. Prkaca
41. Prkar2b
42. Prkcb
43. Prkce
44. Prkcg
45. Ptk2b
46. Ptpn11
47. Rac1
48. Raf1
49. Rala
50. Rap2a
51. Rps6ka3
52. Shank2
53. Slmap
54. Src
55. Syngap1

Complex: NMDA receptor-associated protein complex (NRC)